Reaction: UDP (MNXM1102130) + alpha-D-galactosyl-(1->3)-1D-myo-inositol (MNXM1371206) = myo-inositol (MNXM1105941) + UDP-D-galactose (MNXM741191)
Not balanced or not checked.

The same reaction in each source database:
- KEGG: UDP-D-galactose + myo-Inositol <=> UDP + Galactinol

Names: inositol 3-alpha-galactosyltransferase
EC numbers: 2.4.1.123 (inositol 3-alpha-galactosyltransferase)
Source identifiers: KEGG R06214
MetaNetX MNXR145275
